Pathway figure: Current Therapeutic Landscape and Safety Roadmap for Targeting the Aryl Hydrocarbon Receptor in Inflammatory Gastrointestinal Indications
Paper: Current Therapeutic Landscape and Safety Roadmap for Targeting the Aryl Hydrocarbon Receptor in Inflammatory Gastrointestinal Indications. Samantha C. Faber, et al. Cells. 2022 May;11(10):1708. PMC9139855, F2
Possible Homo sapiens genes, matched automatically to the figure's text: ARNT, AHR, CYP1A2, CYP1A1, AN, AR, PLAT, IL6, ELN
Possible Mus musculus genes, matched automatically to the figure's text: Arnt, Ahr, Dre, Cyp1a2, Cyp1a1, ac, Ar, Plat, Il6, Eln

Caption: Therapeutic target modulation of the AhR for inflammatory GI conditions by chemical modality. (A) Small molecule approaches for systemic or GI-selective targeting of the AhR. The labile AhR exists within a multiprotein complex (protein 23 (p23), heat shock protein 90 (HSP90), and HBV X-associated protein-2 (XAP-2)) in the cytosol and upon ligand binding within the ligand binding domain (LBD), the AhR complex translocates into the nucleus. AhR activation occurs when the receptor dissociates from its chaperone proteins, heterodimerizes with ARNT, and selectively binds to DNA at the dioxin response element (DRE) site. This process is followed by recruitment of co-activators, co-repressors, and/or enhancers to the AhR:ARNT:DRE complex upstream of a promoter and induction of AhR-dependent gene transcription (e.g., CYP1A1). (B) Microbial therapeutic approaches for AhR modulation. Microbial AhR ligands include: (B1) gut microbiota-derived short chain fatty acids, (B2) plant diet- and microbiota-derived metabolites (e.g., Trp), and (B3) LBP microbiota-derived metabolites. Microbial AhR ligands can activate the AhR similar to small molecules and mediate AhR-dependent inflammatory gene transcription (e.g., IL-22). (C) AhR modulation by PROTACs. Apart from activating the canonical DRE-driven pathway, an AhR agonist can potentially also serve as a PROTAC by forming an E3 ligase:AhR:substrate ternary complex to promote proteasomal degradation of target protein of interest (substrate). (D) Oligonucleotide-based approaches for AhR target modulation. (D1) Exosome-like nanoparticles (ELN) harbor miRNA that stimulate production of gut microbiota-derived AhR ligands to activate the AhR and mediate intestinal homeostasis. (D2) Specific miRNA (e.g., miR-124) can promote intestinal inflammation by inhibiting the AhR; however, targeted inhibition or degradation of pro-inflammatory miRs can potentiate AhR-dependent gut resiliency.
